Data on one enzyme class from the literature (BRENDA)

Jin, J.; Kim, M.J.; Dhandapani, S.; Tjhang, J.G.; Yin, J.L.; Wong, L.; Sarojam, R.; Chua, N.H.; Jang, I.C. The floral transcriptome of ylang ylang (Cananga odorata var. fruticosa) uncovers biosynthetic pathways for volatile organic compounds and a multifunctional and novel sesquiterpene synthase (2015), J. Exp. Bot., 66, 3959-3975 .
Organisms: Cananga odorata var. fruticosa
Natural substrates and products: geranyl diphosphate -> beta-thujene + diphosphate; no substrate: farnesyl diphosphate
Metals and ions: Mg2+ (assay in presence of 7.5 mM)
Localisation: chloroplast
Source tissue: flower (highest expression in mature green flower)
Cloning: expression in Nicotiana benthamiana

Enzyme: EC 4.2.3.177: beta-thujene synthase.
Jin 2015, Names used: TPS1